Schematic pathway for PTX regulation of the cell cycle in CRC cells
Low-dose paclitaxel downregulates MYC proto-oncogene bHLH transcription factor expression in colorectal carcinoma cells. Wenjing Li, et al. Oncol Lett. 2018 Feb;15(2):1881-1887. PMC5776885, F6

Schematic pathway for PTX regulation of the cell cycle in CRC cells. In this model, the downregulation of c-Myc and P-c-Myc by PTX in an unknown pathway results, which causes arrest of G0/G1 phases of the cell cycle. The blocking of G0/G1 phases may be involved with the activity of cyclin E/Cdk2 and cyclin D/Cdk4/6. PTX, paclitaxel; p, phosphorylated; Erk, extracellular regulated kinase; Cdk, cyclin dependent kinase; c-Myc, MYC proto-oncogene bHLH transcription factor.
